Reaction: UTP (MNXM1101474) = diphosphate (MNXM11) + 3',5'-cyclic UMP (MNXM88568)
Mass and charge balanced.

The same reaction in each source database:
- KEGG: UTP <=> 3',5'-Cyclic UMP + Diphosphate
- MetaCyc: UTP => cyclic-UMP + diphosphate
- Rhea: UTP = 3',5'-cyclic UMP + diphosphate

Names: UTP diphosphate-lyase (cyclizing; 3',5'-cyclic-UMP-forming); uridylate cyclase
EC numbers: 4.6.1.26 (uridylate cyclase)
Source identifiers: KEGG R12998, MetaCyc RXN-23001, Rhea 69603
MetaNetX MNXR201295
